Organism: Homo sapiens
Source: CORUM
Cell line: human breast cancer cells
Purification: mass spectrometry studies of complexes; ion mobility mass spectrometry of complexes
Reference: PMID 35831314

Subunits (3):
- PTK2 (protein tyrosine kinase 2): Focal adhesion kinase 1
- PXN (paxillin): Paxillin
- SRC (SRC proto-oncogene, non-receptor tyrosine kinase): Proto-oncogene tyrosine-protein kinase Src

Complex: PTK2-PXN-SRC complex
Src is recruited to PTK2 and PXN preferentially in the human breast cander cells MDA-MB-231 with implications in breast tumor plasticity (PMID: 35831314).
Functions: protein tyrosine kinase activity; focal adhesion; protein tyrosine kinase binding
Drugs: The clinically approved drugs both, dasatinib and bosutinib, are Src/Abl kinase inhibitor drugs and induce anti-inflammatory macrophages by inhibiting the salt-inducible kinases (PMID: 24692691; 25351958). Dasatinib potently inhibits the proliferation of many Triple-negative breast cancer (TNBC) cell lines. Bosutinib reduced the efficacy of Dasatinib in triple-negative breast cancer cell lines (PMID: 24692691). Lorlatinib, a tyrosine kinase inhibitor and ROS1 inhibitor, impacts focal adhesion signaling. Combining lorlatinib with SRC inhibitors exhibited pronounced synergy (PMID: 37848034).
